Betaine biosynthesis via choline pathway in Bacillus subtilis (strain 168)

Class: Amine and polyamine biosynthesis

Sub-pathway: betaine aldehyde from choline (dehydrogenase route)
Step 1 of 1: Choline dehydrogenase, gene gbsB (BSU31050), UniProt P71017, EC 1.1.1.-
  choline + NAD(+) => betaine aldehyde + NADH + H(+) [RHEA:33051] PMID:8752328
  Function: Involved in the biosynthesis of the osmoprotectant glycine betaine from choline.
  Evidence for the pathway: experimental (PMID:8752328)

Sub-pathway: betaine from betaine aldehyde
Step 1 of 1: Betaine aldehyde dehydrogenase, gene gbsA (BSU31060), UniProt P71016, EC 1.2.1.8
  betaine aldehyde + NAD(+) + H2O => glycine betaine + NADH + 2 H(+) [RHEA:15305] PMID:9297465
  Regulation: Activity is stimulated by low concentrations of salts and by moderate concentrations of glycine betaine. Highly tolerant to high ionic conditions. In vitro, activity is highly stimulated in the presence of proline.
  Function: Involved in the biosynthesis of the osmoprotectant glycine betaine from choline (PubMed:8752328, PubMed:9297465). Catalyzes the oxidation of betaine aldehyde to betaine (PubMed:9297465). Shows specificity for betaine aldehyde as substrate. Can use both NAD(+) and NADP(+), but NAD(+) is strongly preferred (PubMed:9297465).
  Evidence for the pathway: experimental (PMID:8752328)
